Regulon: Zur regulon
Organism: Clostridium acetobutylicum ATCC 824
Source: RegPrecise 3
Regulator type: Transcription factor
Regulation mode: repressor
Size: 9 genes in 5 operons
Method: comparative genomics reconstruction; positions are relative to the first gene's start codon
Biological process: Zinc homeostasis
Effector: Zinc ion, (Zn2+)
Regulator family: FUR
Regulator locus tag: CAC2634
Regulog: Zur - Clostridia-1

Regulated operons:
- znuA-CAC1592-CAC1591. Site: TTAATGCAAATTATTTGCAAGTA at -45 (score 6.4). Genes: znuA (CAC1593): Zinc ABC transporter, periplasmic-binding protein ZnuA; CAC1592: ABC transporter, permease protein; CAC1591: ABC transporter, substrate-binding protein.
- zur. Site: TTTATTAAAACCATTTTCTTTTA at -108 (score 4.8). Genes: zur (CAC2634): Zinc homeostasis transcriptional regulator Zur, Fur family.
- znuC-znuB. Site: TACTTGCAAATGATTTGCATTAT at -81 (score 6.3). Genes: znuC (CAC2877): Zinc ABC transporter, ATP-binding protein ZnuC; znuB (CAC2878): Zinc ABC transporter, inner membrane permease protein ZnuB.
- rpsD2. Sites: TAATTGATAATTATTATCATATG at -193 (score 5.4); CAAATGAAAAATATTCTCATTTA at -111 (score 5.4). Genes: rpsD2 (CAC1478): SSU ribosomal protein S4p paralog.
- fld-CAC0588. Site: ATAATGAAAATCAATATCAACAA at -51 (score 5.1). Genes: fld (CAC0587): Flavodoxin; CAC0588: conserved hypothetical protein.
